# MFN1 (mitofusin 1)

Organism: Homo sapiens
Source: PhosphoSitePlus regulatory sites

Modified sites with a known effect (1):
- S86 phosphorylation: AFFGRTSsGKSSVIN | domain Dynamin_N | function: enzymatic activity, inhibited | process: apoptosis, induced | PMID 30659190

Protein type: EC 3.6.5.-; Hydrolase; Membrane protein, integral; Membrane protein, multi-pass; Mitochondrial
UniProt: Q8IWA4
